Transcription factor: Nkx3-2 (NK3 homeobox 2)
Species: Mus musculus
Database: TRRUST v2
Content: regulatory links found by sentence-based text mining and checked by hand

Repressed targets (2):
- Pax3 (paired box 3): PMID 22768305
- Runx2 (runt related transcription factor 2): PMID 15703179
